Curated chemical-gene interactions, Comparative Toxicogenomics Database
Organism: Rattus norvegicus

Interactions in context:
- [Thiazoles analog binds to the compound analog] promotes the reaction [PHLDA3 protein promotes the reaction [[Oxygen deficiency co-treated with Oxygen] results in increased expression of IL1B protein]] (PMID 34351043)
- [Thiazoles analog binds to the compound analog] promotes the reaction [PHLDA3 protein promotes the reaction [[Oxygen deficiency co-treated with Oxygen] results in increased expression of IL6 protein]] (PMID 34351043)
- [Thiazoles analog binds to the compound analog] inhibits the reaction [SESN2 protein promotes the reaction [Hydrogen Peroxide results in increased activity of NFE2L2 protein]] (PMID 32275923)
- [Thiazoles analog binds to the compound analog] promotes the reaction [PHLDA3 protein inhibits the reaction [[Oxygen deficiency co-treated with Oxygen] results in increased expression of and affects the localization of and results in increased activity of NFE2L2 protein]] (PMID 34351043)
- [Thiazoles analog binds to the compound analog] which results in decreased activity of NFE2L2 protein (PMID 32275923, 34351043)
- [Thiazoles analog binds to the compound analog] promotes the reaction [PHLDA3 protein promotes the reaction [[Oxygen deficiency co-treated with Oxygen] results in increased expression of TNF protein]] (PMID 34351043)

Effects on cell and tissue processes:
- [Thiazoles analog binds to the compound analog] inhibits the reaction [SESN2 protein inhibits the reaction [Hydrogen Peroxide results in increased positive regulation of apoptotic process]], in Retinal Ganglion Cells, Cells, Cultured (PMID 32275923)
- [Thiazoles analog binds to the compound analog] promotes the reaction [Hydrogen Peroxide results in increased positive regulation of apoptotic process], in Retinal Ganglion Cells, Cells, Cultured (PMID 32275923)
- [Thiazoles analog binds to the compound analog] promotes the reaction [PHLDA3 protein promotes the reaction [[Oxygen deficiency co-treated with Oxygen] results in increased positive regulation of apoptotic process]], in Myocytes, Cardiac (PMID 34351043)
- [Thiazoles analog binds to the compound analog] promotes the reaction [PHLDA3 protein inhibits the reaction [[Oxygen deficiency co-treated with Oxygen] results in increased positive regulation of protein localization to nucleus]], in Myocytes, Cardiac (PMID 34351043)
- [Thiazoles analog binds to the compound analog] promotes the reaction [PHLDA3 protein inhibits the reaction [[[Oxygen deficiency co-treated with Oxygen] results in increased positive regulation of protein localization to nucleus] which affects the localization of NFE2L2 protein]], in Myocytes, Cardiac (PMID 34351043)
- [Thiazoles analog binds to the compound analog] inhibits the reaction [SESN2 protein inhibits the reaction [Hydrogen Peroxide results in increased positive regulation of reactive oxygen species biosynthetic process]], in Retinal Ganglion Cells, Cells, Cultured (PMID 32275923)
- [Thiazoles analog binds to the compound analog] promotes the reaction [Hydrogen Peroxide results in increased positive regulation of reactive oxygen species biosynthetic process], in Retinal Ganglion Cells, Cells, Cultured (PMID 32275923)
- [Thiazoles analog binds to the compound analog] promotes the reaction [PHLDA3 protein promotes the reaction [[Oxygen deficiency co-treated with Oxygen] results in increased positive regulation of reactive oxygen species biosynthetic process]], in Myocytes, Cardiac (PMID 34351043)

Compound: indoline (MeSH C057812)
